S-adenosylmethioninamine biosynthesis in Nitrosococcus oceani (strain ATCC 19707 / BCRC 17464 / JCM 30415 / NCIMB 11848 / C-107)

Class: Amine and polyamine biosynthesis

Sub-pathway: S-adenosylmethioninamine from S-adenosyl-L-methionine
Step 1 of 1: S-adenosylmethionine decarboxylase proenzyme, gene speD (Noc_0951), UniProt Q3JCI4, EC 4.1.1.50
  S-adenosyl-L-methionine + H(+) = S-adenosyl 3-(methylsulfanyl)propylamine + CO2 [RHEA:15981]
  Cofactors: pyruvate
  Function: Catalyzes the decarboxylation of S-adenosylmethionine to S-adenosylmethioninamine (dcAdoMet), the propylamine donor required for the synthesis of the polyamines spermine and spermidine from the diamine putrescine.
  Evidence for the pathway: by sequence model
